MNXR206901: reaction in the MetaNetX namespace

Reaction: Sm (D18:1/16:0), Sphingomyelin [side 1] + H(+) [side 2] + ADP [side 2] + phosphate [side 2] = Sm (D18:1/16:0), Sphingomyelin [side 2] + ATP [side 2] + H2O [side 2]
Mass and charge balanced. Transport between compartments.

The same reaction in each source database:
- VMH SPHMYLN18116_hs_ATPt: Water [cytosol] + ATP [cytosol] + Sm (D18:1/16:0), Sphingomyelin [cytosol] => h [cytosol] + ADP [cytosol] + hydrogenphosphate [cytosol] + Sm (D18:1/16:0), Sphingomyelin [extracellular]
